Lysyl-tRNA synthetase (lysS, PA3700); also called Lysine--tRNA ligase, LysRS

Organism: Pseudomonas aeruginosa PAO1
Location: Cytoplasm
General function: Involved in nucleotide binding
Specific function: ATP + L-lysine + tRNA(Lys) = AMP + diphosphate + L-lysyl-tRNA(Lys)

Reactions
L-lysine + a tRNAlys + ATP + H+ => an L-lysyl-[tRNAlys] + AMP + diphosphate

Metabolites
Adenosine monophosphate; Adenosine triphosphate; L-Lysine; L-Lysyl-tRNA; Pyrophosphate

Gene Ontology
Component: cell part; cytoplasm; intracellular part
Function: adenyl nucleotide binding; adenyl ribonucleotide binding; aminoacyl-tRNA ligase activity; ATP binding; binding; catalytic activity; ligase activity; ligase activity, forming aminoacyl-tRNA and related compounds; ligase activity, forming carbon-oxygen bonds; lysine-tRNA ligase activity; nucleic acid binding; nucleoside binding; nucleotide binding; purine nucleoside binding
Process: biosynthetic process; cellular macromolecule biosynthetic process; cellular macromolecule metabolic process; lysyl-tRNA aminoacylation; macromolecule biosynthetic process; macromolecule metabolic process; metabolic process; ncRNA metabolic process; RNA metabolic process; translation; tRNA aminoacylation; tRNA aminoacylation for protein translation; tRNA metabolic process